Tretinoin
Patella vulgata, Comparative Toxicogenomics Database, MeSH D014212

Tretinoin results in increased activity of protein:
- RXR (PMID 30639747)

Effects on cell and tissue processes:
- [Tretinoin results in increased activity of RXR protein] which results in increased positive regulation of DNA-templated transcription, in COS Cells (PMID 30639747)
